(3-(1-((3-(cyclohexylmethyl)hydroxyphosphinyl)-2-hydroxypropyl)amino)ethyl)benzoic acid
Mus musculus, Comparative Toxicogenomics Database, MeSH C105509

Interactions in context:
- (3-(1-((3-(cyclohexylmethyl)hydroxyphosphinyl)-2-hydroxypropyl)amino)ethyl)benzoic acid inhibits the reaction [Sodium Oxybate results in increased phosphorylation of CREBBP protein] (PMID 16675135)
